L-arginine biosynthesis III (via N-acetyl-L-citrulline)

Source: MetaCyc pathway diagram

Identifier: PWY-5154

Processes:
1. acetyl-CoA + glu <=> N-acetyl-L-glutamate + coenzyme A + H+
   catalysed by: Cgl2740; acetylglutamate synthase; ArgJ; ArgA (inhibited by Cu2+, O-[L-norvalyl-5]-isourea, L-indospicine, arg, Cd2+, Zn2+, L-citrulline, Hg2+)
2. ATP + N-acetyl-L-glutamate <=> ADP + N-acetylglutamyl-phosphate
   catalysed by: acetylglutamate kinase / N-acetyl-γ-glutamyl-phosphate reductase; ArgB (inhibited by arg); ArgB
3. N-acetylglutamyl-phosphate + NADPH + H+ <=> N-acetyl-L-glutamate 5-semialdehyde + phosphate + NADP+
   catalysed by: acetylglutamate kinase / N-acetyl-γ-glutamyl-phosphate reductase; ArgC (inhibited by Cu2+, Ni2+, Zn2+, a sulfhydryl reagent, Fe2+, Mn2+); ArgC
4. N-acetyl-L-glutamate 5-semialdehyde + glu <=> 2-oxoglutarate + N-acetyl-L-ornithine
   catalysed by: acetylornithine aminotransferase; AstC; AruC; ArgD; ArgD (needs or is activated by PLP) (inhibited by Cu2+, a sulfhydryl reagent, Fe2+); GabT
5. H2O + gln + 2 ATP + hydrogencarbonate => glu + 2 H+ + 2 ADP + carbamoyl phosphate + phosphate
   catalysed by: carbamoyl-phosphate synthetase A (CarB, CarA) (needs or is activated by Mg2+, K+) (inhibited by Li+, arg, tris, tetramethylammonium, triethanolamine, tetraethylammonium); carbamoyl-phosphate synthetase P (pyrimidine-specific carbamoyl-phosphate synthetase (large subunit), pyrimidine-specific carbamoyl-phosphate synthetase (small subunit, glutaminase subunit)); CAD protein; YJL130C (inhibited by UTP); arginine-specific carbamoyl phosphate synthase (YOR303W, YJR109C); carbamoyl phosphate synthetase (CarA, CarB) (needs or is activated by ammonium, Mg2+, IMP, K+, L-ornithine) (inhibited by 6-diazo-5-oxo-norvaline, 6-diazo-5-oxonorleucine, L-azaserine, L-2-amino-4-oxo-5-chloropentanoate, UMP, cyanate, acivicin)
6. carbamoyl phosphate + N-acetyl-L-ornithine <=> phosphate + N-acetyl-L-citrulline + H+
   catalysed by: acetylornithine transcarbamylase (inhibited by N-acetylphospho-phosphonoacetyl-L-ornithine)
7. H2O + N-acetyl-L-citrulline => L-citrulline + acetate
   catalysed by: ArgE
8. ATP + asp + L-citrulline => diphosphate + AMP + L-arginino-succinate + H+
   catalysed by: argininosuccinate synthase (needs or is activated by Mg2+); arginosuccinate synthetase; ArgG
9. L-arginino-succinate <=> fumarate + arg
   catalysed by: ArgH; ArgH (needs or is activated by Ni2+, Co2+) (inhibited by a sulfhydryl reagent, Zn2+); argininosuccinate lyase; ASAL
